Drug: Lampalizumab (USAN/INN)
KEGG drug D10440

[Properties]
* Formula: C2068H3214N546O676S13
* Exact mass: 46929.0273
* Mol weight: 46957.7444
* Type: Peptide
* Sequence: (Heavy chain) EVQLVQSGPE LKKPGASVKV SCKASGYTFT NYGMNWVRQA PGQGLEWMGW INTYTGETTY ADDFKGRFVF SLDTSVSTAY LQISSLKAED TAVYYCEREG GVNNWGQGTL VTVSSASTKG PSVFPLAPSS KSTSGGTAAL GCLVKDYFPE PVTVSWNSGA LTSGVHTFPA VLQSSGLYSL SSVVTVPSSS LGTQTYICNV NHKPSNTKVD KKVEPKSCDK THT (Light chain) DIQVTQSPSS LSASVGDRVT ITCITSTDID DDMNWYQQKP GKVPKLLISG GNTLRPGVPS RFSGSGSGTD FTLTISSLQP EDVATYYCLQ SDSLPYTFGQ GTKVEIKRTV AAPSVFIFPP SDEQLKSGTA SVVCLLNNFY PREAKVQWKV DNALQSGNSQ ESVTEQDSKD STYSLSSTLT LSKADYEKHK VYACEVTHQG LSSPVTKSFN RGEC (disulfide bridges: H22-H96, H142-H198, H218-L214, L23-L88, L134-L194)

[Efficacy]
* Aging-related macular degeneration therapeutic agent

[Targets]
* CFD

[Classification]
* Target-based classification of drugs > Enzymes > Hydrolases (EC3) > Serine peptidases > CFD

[Comment]
* Monoclonal antibody
* Treatment of geographic atrophy secondary to age-related macular degeneration

[Cross-references]
* CAS: 1278466-20-8
* PubChem: 172232533
